# MYH6 (myosin heavy chain 6)

Organism: Homo sapiens
Source: OmniPath curated transcription factor targets

Targets, with the resources that list them (1):
- DDX25 (DEAD-box helicase 25): KEGG
